One subsystem of iECSE_1348, a genome-scale metabolic model of Escherichia coli SE11: 246 reactions and 24 genes (part 2 of 2).

125. 2-acyl-glycerophospho-glycerol acyltransferase (n-C18:1)
   2-Acyl-sn-glycero-3-phosphoglycerol (n-C18:1) + ATP + Octadecenoate (n-C18:1) => AMP + Phosphatidylglycerol (dioctadec-11-enoyl, n-C18:1) + Diphosphate  (cytosol)
   Genes: ECSE_3093
   MetaNetX MNXR94777

126. Aldose reductase (acetol)
   Acetol cytosol + H+ + NADH => (R)-Propane-1,2-diol + NAD+  (cytosol)
   Genes: ECSE_4239
   MetaNetX MNXR95790

127. Glycerophosphodiester phosphodiesterase (Glycerophosphocholine), EC 3.1.4.46, 3.1.4.2
   Sn-Glycero-3-phosphocholine + H2O => Choline + Glycerol 3-phosphate + H+  (periplasm)
   Genes: ECSE_2500
   Rhea 16061, 16063; KEGG R01030; MetaNetX MNXR100410

128. Glycerophosphodiester phosphodiesterase (Glycerophosphoserine), EC 3.1.4.46
   Glycerophosphoserine + H2O => Glycerol 3-phosphate + H+ + L-Serine  (cytosol)
   Genes: ECSE_3715
   Rhea 29877, 29875; MetaNetX MNXR100412

129. Glycerophosphodiester phosphodiesterase (Glycerophosphoserine), EC 3.1.4.46
   Glycerophosphoserine + H2O => Glycerol 3-phosphate + H+ + L-Serine  (periplasm)
   Genes: ECSE_2500
   Rhea 29877, 29875; MetaNetX MNXR100412

130. Glycerophosphodiester phosphodiesterase (Glycerophosphoinositol), EC 3.1.4.44
   Sn-Glycero-3-phospho-1-inositol + H2O => Glycerol 3-phosphate + H+ + Myo-Inositol  (cytosol)
   Genes: ECSE_3715
   Rhea 16502, 16501; KEGG R01193; MetaNetX MNXR100414

131. Glycerophosphodiester phosphodiesterase (Glycerophosphoinositol), EC 3.1.4.44
   Sn-Glycero-3-phospho-1-inositol + H2O => Glycerol 3-phosphate + H+ + Myo-Inositol  (periplasm)
   Genes: ECSE_2500
   Rhea 16502, 16501; KEGG R01193; MetaNetX MNXR100414

132. Glycerophosphodiester phosphodiesterase (Glycerophosphocholine), EC 3.1.4.46, 3.1.4.2
   Sn-Glycero-3-phosphocholine + H2O => Choline + Glycerol 3-phosphate + H+  (cytosol)
   Genes: ECSE_3715
   Rhea 16061, 16063; KEGG R01030; MetaNetX MNXR100410

133. Lysophospholipase L2 (2-acylglycerophosphotidate, n-C12:0), EC 3.1.1.5
   2-dodecanoyl-sn-glycerol 3-phosphate + H2O => Dodecanoate (n-C12:0) + Glycerol 3-phosphate + 2 H+  (cytosol)
   Genes: ECSE_4113
   MetaNetX MNXR101162

134. Lysophospholipase L2 (2-acylglycerophosphotidate, n-C14:0), EC 3.1.1.5
   2-tetradecanoyl-sn-glycerol 3-phosphate + H2O => Glycerol 3-phosphate + 2 H+ + Tetradecanoate (n-C14:0)  (cytosol)
   Genes: ECSE_4113
   MetaNetX MNXR101163

135. Lysophospholipase L2 (2-acylglycerophosphotidate, n-C14:1), EC 3.1.1.5
   2-tetradec-7-enoyl-sn-glycerol 3-phosphate + H2O => Glycerol 3-phosphate + 2 H+ + Tetradecenoate (n-C14:1)  (cytosol)
   Genes: ECSE_4113
   MetaNetX MNXR101164

136. Lysophospholipase L2 (2-acylglycerophosphotidate, n-C16:0), EC 3.1.1.5
   2-hexadecanoyl-sn-glycerol 3-phosphate + H2O => Glycerol 3-phosphate + 2 H+ + Hexadecanoate (n-C16:0)  (cytosol)
   Genes: ECSE_4113
   MetaNetX MNXR101165

137. Lysophospholipase L2 (2-acylglycerophosphotidate, n-C16:1)
   2-hexadec-9-enoyl-sn-glycerol 3-phosphate + H2O => Glycerol 3-phosphate + 2 H+ + Hexadecenoate (n-C16:1)  (cytosol)
   Genes: ECSE_4113
   MetaNetX MNXR101166

138. Lysophospholipase L2 (2-acylglycerophosphotidate, n-C18:0), EC 3.1.1.5
   2-octadecanoyl-sn-glycerol 3-phosphate + H2O => Glycerol 3-phosphate + 2 H+ + Octadecanoate (n-C18:0)  (cytosol)
   Genes: ECSE_4113
   MetaNetX MNXR101167

139. Lysophospholipase L2 (2-acylglycerophosphotidate, n-C18:1)
   2-octadec-11-enoyl-sn-glycerol 3-phosphate + H2O => Glycerol 3-phosphate + 2 H+ + Octadecenoate (n-C18:1)  (cytosol)
   Genes: ECSE_4113
   MetaNetX MNXR101168

140. Lysophospholipase L2 (2-acylglycerophosphoethanolamine, n-C12:0)
   2-Acyl-sn-glycero-3-phosphoethanolamine (n-C12:0) + H2O => Dodecanoate (n-C12:0) + Sn-Glycero-3-phosphoethanolamine + H+  (cytosol)
   Genes: ECSE_4113
   MetaNetX MNXR101183

141. Lysophospholipase L2 (2-acylglycerophosphoethanolamine, n-C14:0)
   2-Acyl-sn-glycero-3-phosphoethanolamine (n-C14:0) + H2O => Sn-Glycero-3-phosphoethanolamine + H+ + Tetradecanoate (n-C14:0)  (cytosol)
   Genes: ECSE_4113
   MetaNetX MNXR101184

142. Lysophospholipase L2 (2-acylglycerophosphoethanolamine, n-C14:1)
   2-Acyl-sn-glycero-3-phosphoethanolamine (n-C14:1) + H2O => Sn-Glycero-3-phosphoethanolamine + H+ + Tetradecenoate (n-C14:1)  (cytosol)
   Genes: ECSE_4113
   MetaNetX MNXR101185

143. Lysophospholipase L2 (2-acylglycerophosphoethanolamine, n-C16:0), EC 3.1.1.5
   2-Acyl-sn-glycero-3-phosphoethanolamine (n-C16:0) + H2O => Sn-Glycero-3-phosphoethanolamine + H+ + Hexadecanoate (n-C16:0)  (cytosol)
   Genes: ECSE_4113
   MetaNetX MNXR101186

144. Lysophospholipase L2 (2-acylglycerophosphoethanolamine, n-C16:1)
   2-Acyl-sn-glycero-3-phosphoethanolamine (n-C16:1) + H2O => Sn-Glycero-3-phosphoethanolamine + H+ + Hexadecenoate (n-C16:1)  (cytosol)
   Genes: ECSE_4113
   MetaNetX MNXR101187

145. Lysophospholipase L2 (2-acylglycerophosphoethanolamine, n-C18:0), EC 3.1.1.5
   2-Acyl-sn-glycero-3-phosphoethanolamine (n-C18:0) + H2O => Sn-Glycero-3-phosphoethanolamine + H+ + Octadecanoate (n-C18:0)  (cytosol)
   Genes: ECSE_4113
   MetaNetX MNXR101188

146. Lysophospholipase L2 (2-acylglycerophosphoethanolamine, n-C18:1)
   2-Acyl-sn-glycero-3-phosphoethanolamine (n-C18:1) + H2O => Sn-Glycero-3-phosphoethanolamine + H+ + Octadecenoate (n-C18:1)  (cytosol)
   Genes: ECSE_4113
   MetaNetX MNXR101189

147. Lysophospholipase L2 (2-acylglycerophosphoglycerol, n-C12:0)
   2-Acyl-sn-glycero-3-phosphoglycerol (n-C12:0) + H2O => Dodecanoate (n-C12:0) + Glycerophosphoglycerol + H+  (cytosol)
   Genes: ECSE_4113
   MetaNetX MNXR101190

148. Lysophospholipase L2 (2-acylglycerophosphoglycerol, n-C14:0)
   2-Acyl-sn-glycero-3-phosphoglycerol (n-C14:0) + H2O => Glycerophosphoglycerol + H+ + Tetradecanoate (n-C14:0)  (cytosol)
   Genes: ECSE_4113
   MetaNetX MNXR101191

149. Lysophospholipase L2 (2-acylglycerophosphoglycerol, n-C14:1)
   2-Acyl-sn-glycero-3-phosphoglycerol (n-C14:1) + H2O => Glycerophosphoglycerol + H+ + Tetradecenoate (n-C14:1)  (cytosol)
   Genes: ECSE_4113
   MetaNetX MNXR101192

150. Lysophospholipase L2 (2-acylglycerophosphoglycerol, n-C16:0)
   2-Acyl-sn-glycero-3-phosphoglycerol (n-C16:0) + H2O => Glycerophosphoglycerol + H+ + Hexadecanoate (n-C16:0)  (cytosol)
   Genes: ECSE_4113
   MetaNetX MNXR101193

151. Lysophospholipase L2 (2-acylglycerophosphoglycerol, n-C16:1)
   2-Acyl-sn-glycero-3-phosphoglycerol (n-C16:1) + H2O => Glycerophosphoglycerol + H+ + Hexadecenoate (n-C16:1)  (cytosol)
   Genes: ECSE_4113
   MetaNetX MNXR101194

152. Lysophospholipase L2 (2-acylglycerophosphoglycerol, n-C18:0)
   2-Acyl-sn-glycero-3-phosphoglycerol (n-C18:0) + H2O => Glycerophosphoglycerol + H+ + Octadecanoate (n-C18:0)  (cytosol)
   Genes: ECSE_4113
   MetaNetX MNXR101195

153. Lysophospholipase L2 (2-acylglycerophosphoglycerol, n-C18:1)
   2-Acyl-sn-glycero-3-phosphoglycerol (n-C18:1) + H2O => Glycerophosphoglycerol + H+ + Octadecenoate (n-C18:1)  (cytosol)
   Genes: ECSE_4113
   MetaNetX MNXR101196

154. Phosphatidylglycerol phosphate phosphatase (periplasm, n-C14:0), EC 3.1.3.27
   H2O + Phosphatidylglycerophosphate (didodecanoyl, n-C12:0) => Phosphatidylglycerol (didodecanoyl, n-C12:0) + Phosphate  (periplasm)
   Genes: ECSE_0440 or ECSE_1328
   MetaNetX MNXR102560

155. Cardiolipin synthase (periplasmic, n-C12:0)
   2 Phosphatidylglycerol (didodecanoyl, n-C12:0) <=> Cardiolipin (tetradodecanoyl, n-C12:0) + Glycerol  (periplasm)
   Genes: ECSE_0844 or ECSE_1297
   MetaNetX MNXR96781

156. Cardiolipin hydrolase (periplasm, n-C12:0)
   Cardiolipin (tetradodecanoyl, n-C12:0) + H2O => H+ + 1,2-didodecanoyl-sn-glycerol 3-phosphate + Phosphatidylglycerol (didodecanoyl, n-C12:0)  (periplasm)
   MetaNetX MNXR96774

157. Phosphatidate phosphatase (periplasmic, n-C12:0)
   H2O + 1,2-didodecanoyl-sn-glycerol 3-phosphate => 1,2-Diacyl-sn-glycerol (didodecanoyl, n-C12:0) + Phosphate  (periplasm)
   Genes: ECSE_1328
   MetaNetX MNXR102347

158. Phospholipase A1 (phosphatidate, n-C12:0) (periplasm), EC 3.1.1.32
   H2O + 1,2-didodecanoyl-sn-glycerol 3-phosphate => 2-dodecanoyl-sn-glycerol 3-phosphate + Dodecanoate (n-C12:0)  (periplasm)
   Genes: ECSE_4109
   MetaNetX MNXR102967

159. Phospholipase A2 (phosphatidate, n-C12:0) (periplasm), EC 3.1.1.4
   H2O + 1,2-didodecanoyl-sn-glycerol 3-phosphate => 1-dodecanoyl-sn-glycerol 3-phosphate + Dodecanoate (n-C12:0) + H+  (periplasm)
   Genes: ECSE_4109
   MetaNetX MNXR102989

160. Lysophospholipase L1 (2-acylglycerophosphotidate, n-C12:0) (periplasm), EC 3.1.1.5
   1-dodecanoyl-sn-glycerol 3-phosphate + H2O => Dodecanoate (n-C12:0) + Glycerol 3-phosphate + H+  (periplasm)
   Genes: ECSE_0520
   MetaNetX MNXR101141

161. Phospholipase A1 (phosphatidylglycerol, n-C12:0) (periplasm)
   H2O + Phosphatidylglycerol (didodecanoyl, n-C12:0) => 2-Acyl-sn-glycero-3-phosphoglycerol (n-C12:0) + Dodecanoate (n-C12:0) + H+  (periplasm)
   Genes: ECSE_4109
   MetaNetX MNXR102981

162. Phospholipase A2 (phosphatidylglycerol, n-C12:0) (periplasm)
   H2O + Phosphatidylglycerol (didodecanoyl, n-C12:0) => 1-Acyl-sn-glycero-3-phosphoglycerol (n-C12:0) + Dodecanoate (n-C12:0) + H+  (periplasm)
   Genes: ECSE_4109
   MetaNetX MNXR103003

163. Lysophospholipase L1 (2-acylglycerophosphoglycerol, n-C12:0) (periplasm)
   1-Acyl-sn-glycero-3-phosphoglycerol (n-C12:0) + H2O => Dodecanoate (n-C12:0) + Glycerophosphoglycerol + H+  (periplasm)
   Genes: ECSE_0520
   MetaNetX MNXR101155

164. Glycerophosphodiester phosphodiesterase (Glycerophosphoglycerol), EC 3.1.4.46
   Glycerophosphoglycerol + H2O => Glycerol 3-phosphate + Glycerol + H+  (periplasm)
   Genes: ECSE_2500
   MetaNetX MNXR100413

165. Cardiolipin synthase (periplasmic, n-C14:0)
   2 Phosphatidylglycerol (ditetradecanoyl, n-C14:0) <=> Cardiolipin (tetratetradecanoyl, n-C14:0) + Glycerol  (periplasm)
   Genes: ECSE_1297 or ECSE_0844
   MetaNetX MNXR96782

166. Cardiolipin hydrolase (periplasm, n-C14:0)
   Cardiolipin (tetratetradecanoyl, n-C14:0) + H2O => H+ + 1,2-ditetradecanoyl-sn-glycerol 3-phosphate + Phosphatidylglycerol (ditetradecanoyl, n-C14:0)  (periplasm)
   MetaNetX MNXR96775

167. Phosphatidate phosphatase (periplasmic, n-C14:0)
   H2O + 1,2-ditetradecanoyl-sn-glycerol 3-phosphate => 1,2-Diacyl-sn-glycerol (ditetradecanoyl, n-C14:0) + Phosphate  (periplasm)
   Genes: ECSE_1328
   MetaNetX MNXR102348

168. Phospholipase A1 (phosphatidate, n-C14:0) (periplasm), EC 3.1.1.32
   H2O + 1,2-ditetradecanoyl-sn-glycerol 3-phosphate => 2-tetradecanoyl-sn-glycerol 3-phosphate + Tetradecanoate (n-C14:0)  (periplasm)
   Genes: ECSE_4109
   MetaNetX MNXR102968

169. Phospholipase A2 (phosphatidate, n-C14:0) (periplasm), EC 3.1.1.4
   H2O + 1,2-ditetradecanoyl-sn-glycerol 3-phosphate => 1-tetradecanoyl-sn-glycerol 3-phosphate + H+ + Tetradecanoate (n-C14:0)  (periplasm)
   Genes: ECSE_4109
   MetaNetX MNXR102990

170. Lysophospholipase L1 (2-acylglycerophosphotidate, n-C14:0) (periplasm), EC 3.1.1.5
   1-tetradecanoyl-sn-glycerol 3-phosphate + H2O => Glycerol 3-phosphate + H+ + Tetradecanoate (n-C14:0)  (periplasm)
   Genes: ECSE_0520
   MetaNetX MNXR101142

171. Phospholipase A1 (phosphatidylglycerol, n-C14:0) (periplasm)
   H2O + Phosphatidylglycerol (ditetradecanoyl, n-C14:0) => 2-Acyl-sn-glycero-3-phosphoglycerol (n-C14:0) + H+ + Tetradecanoate (n-C14:0)  (periplasm)
   Genes: ECSE_4109
   MetaNetX MNXR102982

172. Phospholipase A2 (phosphatidylglycerol, n-C14:0) (periplasm)
   H2O + Phosphatidylglycerol (ditetradecanoyl, n-C14:0) => 1-Acyl-sn-glycero-3-phosphoglycerol (n-C14:0) + H+ + Tetradecanoate (n-C14:0)  (periplasm)
   Genes: ECSE_4109
   MetaNetX MNXR103004

173. Lysophospholipase L1 (2-acylglycerophosphoglycerol, n-C14:0) (periplasm)
   1-Acyl-sn-glycero-3-phosphoglycerol (n-C14:0) + H2O => Glycerophosphoglycerol + H+ + Tetradecanoate (n-C14:0)  (periplasm)
   Genes: ECSE_0520
   MetaNetX MNXR101156

174. Cardiolipin synthase (periplasmic, n-C14:1)
   2 Phosphatidylglycerol (ditetradec-7-enoyl, n-C14:1) <=> Cardiolipin (tetratetradec-7-enoyl, n-C14:1) + Glycerol  (periplasm)
   Genes: ECSE_0844 or ECSE_1297
   MetaNetX MNXR96783

175. Cardiolipin hydrolase (periplasm, n-C14:1)
   Cardiolipin (tetratetradec-7-enoyl, n-C14:1) + H2O => H+ + 1,2-ditetradec-7-enoyl-sn-glycerol 3-phosphate + Phosphatidylglycerol (ditetradec-7-enoyl, n-C14:1)  (periplasm)
   MetaNetX MNXR96776

176. Phosphatidate phosphatase (periplasmic, n-C14:1)
   H2O + 1,2-ditetradec-7-enoyl-sn-glycerol 3-phosphate => 1,2-Diacyl-sn-glycerol (ditetradec-7-enoyl, n-C14:1) + Phosphate  (periplasm)
   Genes: ECSE_1328
   MetaNetX MNXR102349

177. Phospholipase A1 (phosphatidate, n-C14:1) (periplasm), EC 3.1.1.32
   H2O + 1,2-ditetradec-7-enoyl-sn-glycerol 3-phosphate => 2-tetradec-7-enoyl-sn-glycerol 3-phosphate + Tetradecenoate (n-C14:1)  (periplasm)
   Genes: ECSE_4109
   MetaNetX MNXR102969

178. Phospholipase A2 (phosphatidate, n-C14:1) (periplasm), EC 3.1.1.4
   H2O + 1,2-ditetradec-7-enoyl-sn-glycerol 3-phosphate => 1-tetradec-7-enoyl-sn-glycerol 3-phosphate + H+ + Tetradecenoate (n-C14:1)  (periplasm)
   Genes: ECSE_4109
   MetaNetX MNXR102991

179. Lysophospholipase L1 (2-acylglycerophosphotidate, n-C14:1) (periplasm), EC 3.1.1.5
   1-tetradec-7-enoyl-sn-glycerol 3-phosphate + H2O => Glycerol 3-phosphate + H+ + Tetradecenoate (n-C14:1)  (periplasm)
   Genes: ECSE_0520
   MetaNetX MNXR101143

180. Phospholipase A1 (phosphatidylglycerol, n-C14:1) (periplasm)
   H2O + Phosphatidylglycerol (ditetradec-7-enoyl, n-C14:1) => 2-Acyl-sn-glycero-3-phosphoglycerol (n-C14:1) + H+ + Tetradecenoate (n-C14:1)  (periplasm)
   Genes: ECSE_4109
   MetaNetX MNXR102983

181. Phospholipase A2 (phosphatidylglycerol, n-C14:1) (periplasm)
   H2O + Phosphatidylglycerol (ditetradec-7-enoyl, n-C14:1) => 1-Acyl-sn-glycero-3-phosphoglycerol (n-C14:1) + H+ + Tetradecenoate (n-C14:1)  (periplasm)
   Genes: ECSE_4109
   MetaNetX MNXR103005

182. Lysophospholipase L1 (2-acylglycerophosphoglycerol, n-C14:1) (periplasm)
   1-Acyl-sn-glycero-3-phosphoglycerol (n-C14:1) + H2O => Glycerophosphoglycerol + H+ + Tetradecenoate (n-C14:1)  (periplasm)
   Genes: ECSE_0520
   MetaNetX MNXR101157

183. Cardiolipin synthase (periplasmic, n-C16:0)
   2 Phosphatidylglycerol (dihexadecanoyl, n-C16:0) <=> Cardiolipin (tetrahexadecanoyl, n-C16:0) + Glycerol  (periplasm)
   Genes: ECSE_0844 or ECSE_1297
   MetaNetX MNXR96784

184. Cardiolipin hydrolase (periplasm, n-C16:0)
   Cardiolipin (tetrahexadecanoyl, n-C16:0) + H2O => H+ + 1,2-dihexadecanoyl-sn-glycerol 3-phosphate + Phosphatidylglycerol (dihexadecanoyl, n-C16:0)  (periplasm)
   MetaNetX MNXR96777

185. Phosphatidate phosphatase (periplasmic, n-C16:0), EC 3.1.3.4
   H2O + 1,2-dihexadecanoyl-sn-glycerol 3-phosphate => 1,2-Diacyl-sn-glycerol (dihexadecanoyl, n-C16:0) + Phosphate  (periplasm)
   Genes: ECSE_1328
   MetaNetX MNXR102350

186. Phospholipase A1 (phosphatidate, n-C16:0) (periplasm), EC 3.1.1.32
   H2O + 1,2-dihexadecanoyl-sn-glycerol 3-phosphate => 2-hexadecanoyl-sn-glycerol 3-phosphate + Hexadecanoate (n-C16:0)  (periplasm)
   Genes: ECSE_4109
   MetaNetX MNXR102970

187. Phospholipase A2 (phosphatidate, n-C16:0) (periplasm), EC 3.1.1.4
   H2O + 1,2-dihexadecanoyl-sn-glycerol 3-phosphate => 1-hexadecanoyl-sn-glycerol 3-phosphate + H+ + Hexadecanoate (n-C16:0)  (periplasm)
   Genes: ECSE_4109
   MetaNetX MNXR102992

188. Lysophospholipase L1 (2-acylglycerophosphotidate, n-C16:0) (periplasm), EC 3.1.1.5
   1-hexadecanoyl-sn-glycerol 3-phosphate + H2O => Glycerol 3-phosphate + H+ + Hexadecanoate (n-C16:0)  (periplasm)
   Genes: ECSE_0520
   MetaNetX MNXR101144

189. Phospholipase A1 (phosphatidylglycerol, n-C16:0) (periplasm)
   H2O + Phosphatidylglycerol (dihexadecanoyl, n-C16:0) => 2-Acyl-sn-glycero-3-phosphoglycerol (n-C16:0) + H+ + Hexadecanoate (n-C16:0)  (periplasm)
   Genes: ECSE_4109
   MetaNetX MNXR102984

190. Phospholipase A2 (phosphatidylglycerol, n-C16:0) (periplasm)
   H2O + Phosphatidylglycerol (dihexadecanoyl, n-C16:0) => 1-Acyl-sn-glycero-3-phosphoglycerol (n-C16:0) + H+ + Hexadecanoate (n-C16:0)  (periplasm)
   Genes: ECSE_4109
   MetaNetX MNXR103006

191. Lysophospholipase L1 (2-acylglycerophosphoglycerol, n-C16:0) (periplasm)
   1-Acyl-sn-glycero-3-phosphoglycerol (n-C16:0) + H2O => Glycerophosphoglycerol + H+ + Hexadecanoate (n-C16:0)  (periplasm)
   Genes: ECSE_0520
   MetaNetX MNXR101158

192. Cardiolipin synthase (periplasmic, n-C16:1)
   2 Phosphatidylglycerol (dihexadec-9-enoyl, n-C16:1) <=> Cardiolipin (tetrahexadec-9-enoyl, n-C16:1) + Glycerol  (periplasm)
   Genes: ECSE_1297 or ECSE_0844
   MetaNetX MNXR96786

193. Cardiolipin hydrolase (periplasm, n-C16:1)
   Cardiolipin (tetrahexadec-9-enoyl, n-C16:1) + H2O => H+ + 1,2-dihexadec-9-enoyl-sn-glycerol 3-phosphate + Phosphatidylglycerol (dihexadec-9-enoyl, n-C16:1)  (periplasm)
   MetaNetX MNXR96778

194. Phosphatidate phosphatase (periplasmic, n-C16:1)
   H2O + 1,2-dihexadec-9-enoyl-sn-glycerol 3-phosphate => 1,2-Diacyl-sn-glycerol (dihexadec-9-enoyl, n-C16:1) + Phosphate  (periplasm)
   Genes: ECSE_1328
   MetaNetX MNXR102353

195. Phospholipase A1 (phosphatidate, n-C16:1) (periplasm)
   H2O + 1,2-dihexadec-9-enoyl-sn-glycerol 3-phosphate => 2-hexadec-9-enoyl-sn-glycerol 3-phosphate + Hexadecenoate (n-C16:1)  (periplasm)
   Genes: ECSE_4109
   MetaNetX MNXR102971

196. Phospholipase A2 (phosphatidate, n-C16:1) (periplasm)
   H2O + 1,2-dihexadec-9-enoyl-sn-glycerol 3-phosphate => 1-hexadec-9-enoyl-sn-glycerol 3-phosphate + H+ + Hexadecenoate (n-C16:1)  (periplasm)
   Genes: ECSE_4109
   MetaNetX MNXR102993

197. Lysophospholipase L1 (2-acylglycerophosphotidate, n-C16:1) (periplasm)
   1-hexadec-9-enoyl-sn-glycerol 3-phosphate + H2O => Glycerol 3-phosphate + H+ + Hexadecenoate (n-C16:1)  (periplasm)
   Genes: ECSE_0520
   MetaNetX MNXR101145

198. Phospholipase A1 (phosphatidylglycerol, n-C16:1) (periplasm)
   H2O + Phosphatidylglycerol (dihexadec-9-enoyl, n-C16:1) => 2-Acyl-sn-glycero-3-phosphoglycerol (n-C16:1) + H+ + Hexadecenoate (n-C16:1)  (periplasm)
   Genes: ECSE_4109
   MetaNetX MNXR102985

199. Phospholipase A2 (phosphatidylglycerol, n-C16:1) (periplasm)
   H2O + Phosphatidylglycerol (dihexadec-9-enoyl, n-C16:1) => 1-Acyl-sn-glycero-3-phosphoglycerol (n-C16:1) + H+ + Hexadecenoate (n-C16:1)  (periplasm)
   Genes: ECSE_4109
   MetaNetX MNXR103007

200. Lysophospholipase L1 (2-acylglycerophosphoglycerol, n-C16:1) (periplasm)
   1-Acyl-sn-glycero-3-phosphoglycerol (n-C16:1) + H2O => Glycerophosphoglycerol + H+ + Hexadecenoate (n-C16:1)  (periplasm)
   Genes: ECSE_0520
   MetaNetX MNXR101159

201. Cardiolipin synthase (periplasmic, n-C18:0)
   2 Phosphatidylglycerol (dioctadecanoyl, n-C18:0) <=> Cardiolipin (tetraoctadecanoyl, n-C18:0) + Glycerol  (periplasm)
   Genes: ECSE_0844 or ECSE_1297
   MetaNetX MNXR96787

202. Cardiolipin hydrolase (periplasm, n-C18:0)
   Cardiolipin (tetraoctadecanoyl, n-C18:0) + H2O => H+ + 1,2-dioctadecanoyl-sn-glycerol 3-phosphate + Phosphatidylglycerol (dioctadecanoyl, n-C18:0)  (periplasm)
   MetaNetX MNXR96779

203. Phosphatidate phosphatase (periplasmic, n-C18:0)
   H2O + 1,2-dioctadecanoyl-sn-glycerol 3-phosphate => 1,2-Diacyl-sn-glycerol (dioctadecanoyl, n-C18:0) + Phosphate  (periplasm)
   Genes: ECSE_1328
   MetaNetX MNXR102354

204. Phospholipase A1 (phosphatidate, n-C18:0) (periplasm), EC 3.1.1.32
   H2O + 1,2-dioctadecanoyl-sn-glycerol 3-phosphate => 2-octadecanoyl-sn-glycerol 3-phosphate + Octadecanoate (n-C18:0)  (periplasm)
   Genes: ECSE_4109
   MetaNetX MNXR102972

205. Phospholipase A2 (phosphatidate, n-C18:0) (periplasm), EC 3.1.1.4
   H2O + 1,2-dioctadecanoyl-sn-glycerol 3-phosphate => 1-octadecanoyl-sn-glycerol 3-phosphate + H+ + Octadecanoate (n-C18:0)  (periplasm)
   Genes: ECSE_4109
   MetaNetX MNXR102994

206. Lysophospholipase L1 (2-acylglycerophosphotidate, n-C18:0) (periplasm), EC 3.1.1.5
   1-octadecanoyl-sn-glycerol 3-phosphate + H2O => Glycerol 3-phosphate + H+ + Octadecanoate (n-C18:0)  (periplasm)
   Genes: ECSE_0520
   MetaNetX MNXR101146

207. Phospholipase A1 (phosphatidylglycerol, n-C18:0) (periplasm)
   H2O + Phosphatidylglycerol (dioctadecanoyl, n-C18:0) => 2-Acyl-sn-glycero-3-phosphoglycerol (n-C18:0) + H+ + Octadecanoate (n-C18:0)  (periplasm)
   Genes: ECSE_4109
   MetaNetX MNXR102986

208. Phospholipase A2 (phosphatidylglycerol, n-C18:0) (periplasm)
   H2O + Phosphatidylglycerol (dioctadecanoyl, n-C18:0) => 1-Acyl-sn-glycero-3-phosphoglycerol (n-C18:0) + H+ + Octadecanoate (n-C18:0)  (periplasm)
   Genes: ECSE_4109
   MetaNetX MNXR103008

209. Lysophospholipase L1 (2-acylglycerophosphoglycerol, n-C18:0) (periplasm)
   1-Acyl-sn-glycero-3-phosphoglycerol (n-C18:0) + H2O => Glycerophosphoglycerol + H+ + Octadecanoate (n-C18:0)  (periplasm)
   Genes: ECSE_0520
   MetaNetX MNXR101160

210. Cardiolipin synthase (periplasmic, n-C18:1)
   2 Phosphatidylglycerol (dioctadec-11-enoyl, n-C18:1) <=> Cardiolipin (tetraoctadec-11-enoyl, n-C18:1) + Glycerol  (periplasm)
   Genes: ECSE_0844 or ECSE_1297
   MetaNetX MNXR96788

211. Cardiolipin hydrolase (periplasm, n-C18:1)
   Cardiolipin (tetraoctadec-11-enoyl, n-C18:1) + H2O => H+ + 1,2-dioctadec-11-enoyl-sn-glycerol 3-phosphate + Phosphatidylglycerol (dioctadec-11-enoyl, n-C18:1)  (periplasm)
   MetaNetX MNXR96780

212. Phosphatidate phosphatase (periplasmic, n-C18:1)
   H2O + 1,2-dioctadec-11-enoyl-sn-glycerol 3-phosphate => 1,2-Diacyl-sn-glycerol (dioctadec-11-enoyl, n-C18:1) + Phosphate  (periplasm)
   Genes: ECSE_1328
   MetaNetX MNXR102356

213. Phospholipase A1 (phosphatidate, n-C18:1) (periplasm)
   H2O + 1,2-dioctadec-11-enoyl-sn-glycerol 3-phosphate => 2-octadec-11-enoyl-sn-glycerol 3-phosphate + Octadecenoate (n-C18:1)  (periplasm)
   Genes: ECSE_4109
   MetaNetX MNXR102973

214. Phospholipase A2 (phosphatidate, n-C18:1) (periplasm)
   H2O + 1,2-dioctadec-11-enoyl-sn-glycerol 3-phosphate => 1-octadec-11-enoyl-sn-glycerol 3-phosphate + H+ + Octadecenoate (n-C18:1)  (periplasm)
   Genes: ECSE_4109
   MetaNetX MNXR102995

215. Lysophospholipase L1 (2-acylglycerophosphotidate, n-C18:1) (periplasm)
   1-octadec-11-enoyl-sn-glycerol 3-phosphate + H2O => Glycerol 3-phosphate + H+ + Octadecenoate (n-C18:1)  (periplasm)
   Genes: ECSE_0520
   MetaNetX MNXR101147

216. Phospholipase A1 (phosphatidylglycerol, n-C18:1) (periplasm)
   H2O + Phosphatidylglycerol (dioctadec-11-enoyl, n-C18:1) => 2-Acyl-sn-glycero-3-phosphoglycerol (n-C18:1) + H+ + Octadecenoate (n-C18:1)  (periplasm)
   Genes: ECSE_4109
   MetaNetX MNXR102987

217. Phospholipase A2 (phosphatidylglycerol, n-C18:1) (periplasm)
   H2O + Phosphatidylglycerol (dioctadec-11-enoyl, n-C18:1) => 1-Acyl-sn-glycero-3-phosphoglycerol (n-C18:1) + H+ + Octadecenoate (n-C18:1)  (periplasm)
   Genes: ECSE_4109
   MetaNetX MNXR103009

218. Lysophospholipase L1 (2-acylglycerophosphoglycerol, n-C18:1) (periplasm)
   1-Acyl-sn-glycero-3-phosphoglycerol (n-C18:1) + H2O => Glycerophosphoglycerol + H+ + Octadecenoate (n-C18:1)  (periplasm)
   Genes: ECSE_0520
   MetaNetX MNXR101161

219. Phosphatidylglycerol phosphate phosphatase (periplasm, n-C14:0)
   H2O + Phosphatidylglycerophosphate (ditetradecanoyl, n-C14:0) => Phosphatidylglycerol (ditetradecanoyl, n-C14:0) + Phosphate  (periplasm)
   Genes: ECSE_0440 or ECSE_1328
   MetaNetX MNXR102561

220. Phospholipase A1 (phosphatidylethanolamine, n-C12:0) (periplasm)
   H2O + Phosphatidylethanolamine (didodecanoyl, n-C12:0) => 2-Acyl-sn-glycero-3-phosphoethanolamine (n-C12:0) + Dodecanoate (n-C12:0) + H+  (periplasm)
   Genes: ECSE_4109
   MetaNetX MNXR102974

221. Phospholipase A1 (phosphatidylethanolamine, n-C14:0) (periplasm)
   H2O + Phosphatidylethanolamine (ditetradecanoyl, n-C14:0) => 2-Acyl-sn-glycero-3-phosphoethanolamine (n-C14:0) + H+ + Tetradecanoate (n-C14:0)  (periplasm)
   Genes: ECSE_4109
   MetaNetX MNXR102975

222. Phosphatidylglycerol phosphate phosphatase (periplasm, n-C14:1)
   H2O + Phosphatidylglycerophosphate (ditetradec-7-enoyl, n-C14:1) => Phosphatidylglycerol (ditetradec-7-enoyl, n-C14:1) + Phosphate  (periplasm)
   Genes: ECSE_0440 or ECSE_1328
   MetaNetX MNXR102562

223. Phospholipase A1 (phosphatidylethanolamine, n-C14:1) (periplasm)
   H2O + Phosphatidylethanolamine (ditetradec-7-enoyl, n-C14:1) => 2-Acyl-sn-glycero-3-phosphoethanolamine (n-C14:1) + H+ + Tetradecenoate (n-C14:1)  (periplasm)
   Genes: ECSE_4109
   MetaNetX MNXR102976

224. Phospholipase A1 (phosphatidylethanolamine, n-C16:0) (periplasm), EC 3.1.1.32
   H2O + Phosphatidylethanolamine (dihexadecanoyl, n-C16:0) => 2-Acyl-sn-glycero-3-phosphoethanolamine (n-C16:0) + H+ + Hexadecanoate (n-C16:0)  (periplasm)
   Genes: ECSE_4109
   MetaNetX MNXR102977

225. Phospholipase A1 (phosphatidylethanolamine, n-C16:1) (periplasm)
   H2O + Phosphatidylethanolamine (dihexadec-9enoyl, n-C16:1) => 2-Acyl-sn-glycero-3-phosphoethanolamine (n-C16:1) + H+ + Hexadecenoate (n-C16:1)  (periplasm)
   Genes: ECSE_4109
   MetaNetX MNXR102978

226. Phosphatidylglycerol phosphate phosphatase (periplasm, n-C16:0), EC 3.1.3.27
   H2O + Phosphatidylglycerophosphate (dihexadecanoyl, n-C16:0) => Phosphatidylglycerol (dihexadecanoyl, n-C16:0) + Phosphate  (periplasm)
   Genes: ECSE_0440 or ECSE_1328
   MetaNetX MNXR102563

227. Phospholipase A1 (phosphatidylethanolamine, n-C18:0) (periplasm), EC 3.1.1.32
   H2O + Phosphatidylethanolamine (dioctadecanoyl, n-C18:0) => 2-Acyl-sn-glycero-3-phosphoethanolamine (n-C18:0) + H+ + Octadecanoate (n-C18:0)  (periplasm)
   Genes: ECSE_4109
   MetaNetX MNXR102979

228. Phospholipase A1 (phosphatidylethanolamine, n-C18:1) (periplasm)
   H2O + Phosphatidylethanolamine (dioctadec-11-enoyl, n-C18:1) => 2-Acyl-sn-glycero-3-phosphoethanolamine (n-C18:1) + H+ + Octadecenoate (n-C18:1)  (periplasm)
   Genes: ECSE_4109
   MetaNetX MNXR102980

229. Phosphatidylglycerol phosphate phosphatase (periplasm, n-C16:1), EC 3.1.3.27
   H2O + Phosphatidylglycerophosphate (dihexadec-9-enoyl, n-C16:1) => Phosphatidylglycerol (dihexadec-9-enoyl, n-C16:1) + Phosphate  (periplasm)
   Genes: ECSE_0440 or ECSE_1328
   MetaNetX MNXR102565

230. Phosphatidylglycerol phosphate phosphatase (periplasm, n-C18:0), EC 3.1.3.27
   H2O + Phosphatidylglycerophosphate (dioctadecanoyl, n-C18:0) => Phosphatidylglycerol (dioctadecanoyl, n-C18:0) + Phosphate  (periplasm)
   Genes: ECSE_0440 or ECSE_1328
   MetaNetX MNXR102566

231. Phosphatidylglycerol phosphate phosphatase (periplasm, n-C18:1), EC 3.1.3.27
   H2O + Phosphatidylglycerophosphate (dioctadec-11-enoyl, n-C18:1) => Phosphatidylglycerol (dioctadec-11-enoyl, n-C18:1) + Phosphate  (periplasm)
   Genes: ECSE_0440 or ECSE_1328
   MetaNetX MNXR102567

232. Phospholipase A2 (phosphatidylethanolamine, n-C12:0) (periplasm)
   H2O + Phosphatidylethanolamine (didodecanoyl, n-C12:0) => 1-Acyl-sn-glycero-3-phosphoethanolamine (n-C12:0) + Dodecanoate (n-C12:0) + H+  (periplasm)
   Genes: ECSE_4109
   MetaNetX MNXR102996

233. Lysophospholipase L1 (2-acylglycerophosphoethanolamine, n-C12:0) (periplasm)
   1-Acyl-sn-glycero-3-phosphoethanolamine (n-C12:0) + H2O => Dodecanoate (n-C12:0) + Sn-Glycero-3-phosphoethanolamine + H+  (periplasm)
   Genes: ECSE_0520
   MetaNetX MNXR101148

234. Glycerophosphodiester phosphodiesterase (Glycerophosphoethanolamine), EC 3.1.4.46, 3.1.4.2
   Sn-Glycero-3-phosphoethanolamine + H2O => Ethanolamine + Glycerol 3-phosphate + H+  (periplasm)
   Genes: ECSE_2500
   Rhea 29320, 29322; KEGG R01470; MetaNetX MNXR100411

235. Phospholipase A2 (phosphatidylethanolamine, n-C14:0) (periplasm)
   H2O + Phosphatidylethanolamine (ditetradecanoyl, n-C14:0) => 1-Acyl-sn-glycero-3-phosphoethanolamine (n-C14:0) + H+ + Tetradecanoate (n-C14:0)  (periplasm)
   Genes: ECSE_4109
   MetaNetX MNXR102997

236. Lysophospholipase L1 (2-acylglycerophosphoethanolamine, n-C14:0) (periplasm)
   1-Acyl-sn-glycero-3-phosphoethanolamine (n-C14:0) + H2O => Sn-Glycero-3-phosphoethanolamine + H+ + Tetradecanoate (n-C14:0)  (periplasm)
   Genes: ECSE_0520
   MetaNetX MNXR101149

237. Phospholipase A2 (phosphatidylethanolamine, n-C14:1) (periplasm)
   H2O + Phosphatidylethanolamine (ditetradec-7-enoyl, n-C14:1) => 1-Acyl-sn-glycero-3-phosphoethanolamine (n-C14:1) + H+ + Tetradecenoate (n-C14:1)  (periplasm)
   Genes: ECSE_4109
   MetaNetX MNXR102998

238. Lysophospholipase L1 (2-acylglycerophosphoethanolamine, n-C14:1) (periplasm)
   1-Acyl-sn-glycero-3-phosphoethanolamine (n-C14:1) + H2O => Sn-Glycero-3-phosphoethanolamine + H+ + Tetradecenoate (n-C14:1)  (periplasm)
   Genes: ECSE_0520
   MetaNetX MNXR101150

239. Phospholipase A2 (phosphatidylethanolamine, n-C16:0) (periplasm)
   H2O + Phosphatidylethanolamine (dihexadecanoyl, n-C16:0) => 1-Acyl-sn-glycero-3-phosphoethanolamine (n-C16:0) + H+ + Hexadecanoate (n-C16:0)  (periplasm)
   Genes: ECSE_4109
   MetaNetX MNXR102999

240. Lysophospholipase L1 (2-acylglycerophosphoethanolamine, n-C16:0) (periplasm)
   1-Acyl-sn-glycero-3-phosphoethanolamine (n-C16:0) + H2O => Sn-Glycero-3-phosphoethanolamine + H+ + Hexadecanoate (n-C16:0)  (periplasm)
   Genes: ECSE_0520
   Rhea 40891, 40893; MetaNetX MNXR101151

241. Phospholipase A2 (phosphatidylethanolamine, n-C16:1) (periplasm)
   H2O + Phosphatidylethanolamine (dihexadec-9enoyl, n-C16:1) => 1-Acyl-sn-glycero-3-phosphoethanolamine (n-C16:1) + H+ + Hexadecenoate (n-C16:1)  (periplasm)
   Genes: ECSE_4109
   MetaNetX MNXR103000

242. Lysophospholipase L1 (2-acylglycerophosphoethanolamine, n-C16:1) (periplasm)
   1-Acyl-sn-glycero-3-phosphoethanolamine (n-C16:1) + H2O => Sn-Glycero-3-phosphoethanolamine + H+ + Hexadecenoate (n-C16:1)  (periplasm)
   Genes: ECSE_0520
   MetaNetX MNXR101152

243. Phospholipase A2 (phosphatidylethanolamine, n-C18:0) (periplasm)
   H2O + Phosphatidylethanolamine (dioctadecanoyl, n-C18:0) => 1-Acyl-sn-glycero-3-phosphoethanolamine (n-C18:0) + H+ + Octadecanoate (n-C18:0)  (periplasm)
   Genes: ECSE_4109
   MetaNetX MNXR143296

244. Lysophospholipase L1 (2-acylglycerophosphoethanolamine, n-C18:0) (periplasm)
   1-Acyl-sn-glycero-3-phosphoethanolamine (n-C18:0) + H2O => Sn-Glycero-3-phosphoethanolamine + H+ + Octadecanoate (n-C18:0)  (periplasm)
   Genes: ECSE_0520
   MetaNetX MNXR143196

245. Phospholipase A2 (phosphatidylethanolamine, n-C18:1) (periplasm)
   H2O + Phosphatidylethanolamine (dioctadec-11-enoyl, n-C18:1) => 1-Acyl-sn-glycero-3-phosphoethanolamine (n-C18:1) + H+ + Octadecenoate (n-C18:1)  (periplasm)
   Genes: ECSE_4109
   MetaNetX MNXR103002

246. Lysophospholipase L1 (2-acylglycerophosphoethanolamine, n-C18:1) (periplasm)
   1-Acyl-sn-glycero-3-phosphoethanolamine (n-C18:1) + H2O => Sn-Glycero-3-phosphoethanolamine + H+ + Octadecenoate (n-C18:1)  (periplasm)
   Genes: ECSE_0520
   MetaNetX MNXR101154

Subsystem: Glycerophospholipid Metabolism